Candidate Homo sapiens genes, from OCR of the figure and alias matching: TSC1, TSC2, RHEB, RPS6

Caption: Activation of mTORC1 signalling at the early phase in response to mechanical overload occurs independently of PI3K/Akt signalling in skeletal muscle. MEK/ERK pathway through TSC2 phosphorylation at S664 may contribute to mTORC1 activation during skeletal muscle hypertrophy.
Paper: Early activation of mTORC1 signalling in response to mechanical overload is independent of phosphoinositide 3-kinase/Akt signalling. Mitsunori Miyazaki, et al. J Physiol. 2011 Apr 1;589(Pt 7):1831-1846. PMC3099033, F9
Pathway figure: Early activation of mTORC1 signalling in response to mechanical overload is independent of phosphoinositide 3-kinase/Akt signalling
